TJP1 (tight junction protein 1 (zona occludens 1))
Signalling relations curated in SPIKE. Organism: Homo sapiens.

- Downstream: TJP1 activates (+) CTNNAs. Extracted automatically from Kegg XML filespath:hsa04520
- Interacts with: VIM (Y2H) [PMID 16944923, 17145710]; SPTAN1 (Y2H) [PMID 16944923, 17145710]; FLNA (Y2H) [PMID 16944923, 17145710]; GJA1 (Y2H) [PMID 9707407, 17145710]; TUBA1C (Y2H) [PMID 16944923, 17145710]; TUBB4A (Y2H) [PMID 16944923, 17145710]; KRT10 (Y2H) [PMID 16944923, 17145710]; MAGI3 [PMID 10748157]; TUBB (Y2H) [PMID 16944923, 17145710]; PLEC [PMID 16944923]; CGN (Y2H) [PMID 17145710]; ANXA6 (Y2H) [PMID 16944923, 17145710]; KRT1 [PMID 16944923]; ACTN4 (Y2H) [PMID 16944923, 17145710]; KRT8 (Y2H) [PMID 16944923, 17145710]; CFTR (Y2H) [PMID 17145710]; ACTB (Y2H) [PMID 16944923, 17145710]